Complex: CYP2E1-CYP3A4 complex
Species: Homo sapiens
Database: CORUM
Description: Results also indicate the existance of heterotrimers.
Functions: endoplasmic reticulum membrane; xenobiotic catabolic process
Cell line: microsomes
Purification: bioluminescence resonance energy transfer
Reference: PMID 25533469

Subunits (2):
- CYP3A4 (cytochrome P450 family 3 subfamily A member 4): Cytochrome P450 3A4; 1 copies
- CYP2E1 (cytochrome P450 family 2 subfamily E member 1): Cytochrome P450 2E1; 1 copies
